D-galactose degradation II

Source: MetaCyc pathway diagram

Identifier: GALDEG-PWY

Processes:
1. NAD+ + D-galactopyranose => NADH + D-galactono-1,4-lactone + H+
   catalysed by: Gal; galactose dehydrogenase (needs or is activated by D-fucose); D-galactose dehydrogenase
2. H2O + D-galactono-1,4-lactone => H+ + D-galactonate
   catalysed by: lactonase; L-galactono-γ-lactonase / D-galactono-γ-lactonase / gluconolactonase
